A drug

[Properties]
* Formula: C10H12N2O8. 2Na. Ca. xH2O

[Efficacy]
* Antidote (lead), Chelating agent (metal)

[Class]
* Vitamin and mineral
* DG01692  Chelator

The drug described above: Edetate calcium disodium (USP)
KEGG drug D03943
Also called: Calcium sodium edetate hydrate (JP18); Sodium calcium edetate (INN); Calcium disodium edetate hydrate; Edetate calcium disodium

[Classification]
* Anatomical Therapeutic Chemical (ATC) classification > V VARIOUS > V03 ALL OTHER THERAPEUTIC PRODUCTS > V03A ALL OTHER THERAPEUTIC PRODUCTS > V03AB Antidotes > V03AB03 Edetates
* Therapeutic category of drugs in Japan > 3  Agents affecting metabolism > 39  Other agents affecting metabolism > 392  Antidotes > 3921  EDTAs
* Drug groups > Vitamin and mineral > DG01692  Chelator > DG01152  Edetate
* Drugs listed in the Japanese Pharmacopoeia > Chemicals

[Comment]
* Therapeutic category: 3921
* ATC code: V03AB03
* Chemical structure group: DG01152
* Product (DG01152): D03943<JP/US>

[Cross-references]
* CAS: 23411-34-9
* PubChem: 47205931
* LigandBox: D03943
